Zicronapine
KEGG drug group DG01539

[Members]
- D10329  Zicronapine (USAN/INN)
- D10495  Zicronapine succinate (USAN)
